MAD1L1: innate immunity interactions
Curated in InnateDB. Organism: Homo sapiens.

- ALOX5 interacts with MAD1L1 (physical association). two hybrid, PMID 25416956